Pathway: L-tryptophan biosynthesis
Organism: Delftia acidovorans (strain DSM 14801 / SPH-1)

Class: Amino-acid biosynthesis

Sub-pathway: L-tryptophan from chorismate
Step 2 of 5: Anthranilate phosphoribosyltransferase, gene trpD (Daci_0769), UniProt A9BS05, EC 2.4.2.18
  N-(5-phospho-beta-D-ribosyl)anthranilate + diphosphate = 5-phospho-alpha-D-ribose 1-diphosphate + anthranilate [RHEA:11768]
  Cofactors: Mg(2+)
  Evidence for the pathway: by sequence model
Step 4 of 5: Indole-3-glycerol phosphate synthase, gene trpC (Daci_0770), UniProt A9BS06, EC 4.1.1.48
  1-(2-carboxyphenylamino)-1-deoxy-D-ribulose 5-phosphate + H(+) = (1S,2R)-1-C-(indol-3-yl)glycerol 3-phosphate + CO2 + H2O [RHEA:23476]
  Evidence for the pathway: by sequence model
Step 5 of 5: Tryptophan synthase alpha chain, gene trpA (Daci_5244), UniProt A9BNH8, EC 4.2.1.20
  (1S,2R)-1-C-(indol-3-yl)glycerol 3-phosphate + L-serine = D-glyceraldehyde 3-phosphate + L-tryptophan + H2O [RHEA:10532]
  Evidence for the pathway: by sequence model
